Akt1 (Akt serine/threonine kinase 1)
Mus musculus, PhosphoSitePlus regulatory sites

Protein type: EC 2.7.11.1; KINASE; Kinase, protein; Oncoprotein; Protein kinase, AGC; Protein kinase, Ser/Thr (non-receptor)
UniProt: P31750

Modified sites with a known effect (11):
- K14 acetylation: VKEGWLHkRGEYIKT | function: enzymatic activity, induced | note: inflammatory response, LPS-induced inflammatory cytokines in macrophages | PMID 37211747
- K20 acetylation: HKRGEYIkTWRPRYF | domain PH | function: enzymatic activity, induced | note: inflammatory response, LPS-induced inflammatory cytokines in macrophages | PMID 37211747
- S122 phosphorylation: EETMDFRsGSPSDNS | process: carcinogenesis, induced; signaling pathway regulation | note: FAK-p-HGFR-p-Akt-p-p65-CCL2 FAK-p-HGFR-p-Akt-p-p65-CCL2 | PMID 32473126
- S129 phosphorylation: SGSPSDNsGAEEMEV | process: carcinogenesis, induced; signaling pathway regulation | note: FAK-p-HGFR-p-Akt-p-p65-CCL2 FAK-p-HGFR-p-Akt-p-p65-CCL2 | PMID 32473126
- Y176 phosphorylation: EKATGRYyAMKILKK | domain Pkinase | function: intracellular localization; enzymatic activity, induced | process: cell cycle regulation; transcription, altered | note: membrane localization | PMID 20333297
- T308 phosphorylation: KDGATMKtFCGTPEY | domain Pkinase | function: activity, induced; protein degradation; molecular association, regulation; ubiquitination; intracellular localization; phosphorylation; enzymatic activity, induced | process: cell cycle regulation; carcinogenesis, induced; apoptosis, altered; cell motility, induced; RNA stability, induced; cell motility, inhibited; signaling pathway regulation; cell differentiation, altered; RNA splicing, induced; cell growth, induced; translation, induced; cell growth, altered; transcription, induced; transcription, altered; neural plasticity; autophagy, induced; cell differentiation, induced; apoptosis, inhibited; autophagy, inhibited; cytoskeletal reorganization | protein binding: PPP2CA (induced); PPP2R5B (induced); HSP90A (effect not reported); CHIP (induced); ALDOB (induced) | note: AKT1 signaling cascade | PMID 10722653; 11445557; 11563975; 14623889; 18851840; 19325558; 20303298; 20332342; 21329884; 21550972; 21767636; 21775285; 21852229; 22509246; 24577082; 28600288; 32116552; 33048163; 33275593; 33288902; 33664496; 33742122; 33836590; 33869980; 33876772; 34556581; 34664403; 34714866; 34910106; 34921114; 35210408; 35449295; 35489019; 35583996; 35641033; 35921893; 36198369; 36614217; 36884349; 37384528; 37418003; 37610873; 37812195; 38182004
- Y315 phosphorylation: TFCGTPEyLAPEVLE | domain Pkinase | function: enzymatic activity, induced | process: apoptosis, altered | PMID 11445557; 20606012
- Y326 phosphorylation: EVLEDNDyGRAVDWW | domain Pkinase | function: enzymatic activity, induced | process: apoptosis, altered | PMID 11445557; 20606012
- T450 phosphorylation: TAQMITItPPDQDDS | domain Pkinase_C | function: ubiquitination | process: translation, altered | note: prevents cotranslational Akt ubiquitination | PMID 21045808
- S473 O-GlcNAc: RPHFPQFsYSASGTA | domain Pkinase_C | process: apoptosis, altered | PMID 18570920
- S473 phosphorylation: RPHFPQFsYSASGTA | domain Pkinase_C | function: protein degradation; acetylation; molecular association, regulation; phosphorylation; enzymatic activity, induced; activity, induced; ubiquitination; intracellular localization | process: cell cycle regulation; carcinogenesis, induced; apoptosis, altered; cell motility, induced; RNA stability, induced; cell motility, inhibited; signaling pathway regulation; cell differentiation, altered; RNA splicing, induced; cell growth, induced; translation, induced; transcription, inhibited; cell growth, altered; carcinogenesis, inhibited; carcinogenesis, altered; cell growth, inhibited; transcription, induced; transcription, altered; neural plasticity; cell differentiation, induced; apoptosis, inhibited; cytoskeletal reorganization; autophagy, inhibited; translation, inhibited | protein binding: PPP2CA (induced); PPP2R5B (induced); HSP90A (effect not reported); CHIP (induced); ALDOB (induced) | PMID 10974038; 11375271; 11694516; 11818508; 11934884; 12032135; 12529330; 14522959; 14623889; 15082758; 17562705; 18570920; 18851840; 19061837; 19138937; 19305428; 19325558; 20332342; 20530873; 21195350; 21329884; 21498666; 21550972; 21767636; 21775285; 21804606; 21847090; 21852229; 21956113; 21965330; 22388104; 22509246; 23359250; 24448243; 24498331; 24563481; 24577082; 24580743; 24614172; 24618832; 25119572; 25143441; 26536663; 28600288; 31672472; 32116552; 32473126; 32728173; 33048163; 33100904; 33275593; 33547375; 33664496; 33742122; 33786575; 33804171; 33836590; 33865855; 33869980; 34111424; 34118691; 34234346; 34298892; 34314419; 34343610; 34380537; 34473230; 34556581; 34608264; 34664403; 34694913; 34706731; 34710087; 34714866; 34910106; 34921114; 35210557; 35305679; 35358489; 35489019; 35641033; 35650206; 35896382; 35921893; 36012713; 36065437; 36192478; 36198369; 36263130; 36310322; 36473049; 36520801; 36741386; 36870057; 36884349; 36997926; 37184335; 37418003; 37439870; 37580771; 37590136; 37610873; 37669921; 37812195; 37853474; 38182004; 38193852; 38374196; 38495585
